Relations of Homo sapiens SLC25A14 in Recon X, through Pathway Commons
Pathway Commons derived these pairs by rule from the database's reactions. Any PMIDs belong to those reactions, and may not test the pair.

SLC25A14 catalyses a step that follows the step catalysed by ITPA [PMID 10727395, 14598172]; NADK [PMID 14598172]; PPA1 [PMID 10542310, 14598172, 15533045].
SLC25A14 controls transport of the chemical proton [PMID 14598172].